Drug: Cabotegravir and rilpivirine
KEGG drug D11966
Also called: Cabenuva (TN)

Properties:
- Component: (Cabotegravir | Cabotegravir sodium), (Rilpivirine | Rilpivirine hydrochloride)

Efficacy:
- Antiviral

Diseases:
- HIV-1 infection

Targets:
- HIV-1 reverse transcriptase
- HIV-1 integrase

Pathways of the targets:
- Viral genome structure (ko03230)
- Viral replication (ko03240)
- Viral life cycle - HIV-1 (ko03250)

Metabolism:
- Enzyme: UGT1A1, CYP3A; UGT1A9

Class:
- Metabolizing enzyme substrate
- DG01633  CYP3A/CYP3A4 substrate
- DG02924  UGT substrate
- DG03183  UGT1A1 substrate
- DG03188  UGT1A9 substrate

Classification:
- USP drug classification > Antivirals > Anti-HIV Combinations > Cabotegravir/ Rilpivirine
- Drug groups > Metabolizing enzyme substrate > DG01633  CYP3A/CYP3A4 substrate
- Drug groups > Metabolizing enzyme substrate > DG02924  UGT substrate > DG03183  UGT1A1 substrate
- Drug groups > Metabolizing enzyme substrate > DG02924  UGT substrate > DG03188  UGT1A9 substrate
- Antimicrobials > Antivirals > Genome replication inhibitor > HIV integrase inhibitor
- New drug approvals in the USA [br08319.html] > New molecular entities and new therapeutic biological products
- Drug metabolizing enzymes and transporters [br08309.html] > Drug metabolizing enzymes

Comment:
- Cabotegravir is primarily metabolized by UGT1A1 with some contribution from UGT1A9.
- Rilpivirine is primarily metabolized by CYP3A.
- Product: D11966<US>

Cross-references:
- PubChem: 497620379
